trimethylamine degradation

Organisms with evidence: Homo sapiens, Methylocella silvestris, Ruegeria pomeroyi DSS-3
Source: MetaCyc
The source copy stores no step order; order and directions below are inferred from shared metabolites.

Identifier: PWY-6968
Pathway class: Amide, Amidine, Amine, and Polyamine Degradation
Part of: superpathway of trimethylamine degradation
Expected taxonomic range: Bacteria

Reaction steps:
1. trimethylamine + oxygen + NADPH => trimethylamine N-oxide + H2O + NADP+ (EC 1.14.13.148; RXN-12900)
   enzyme: trimethylamine monooxygenase, gene not recorded; cofactors: FAD, NADP+
   enzyme: trimethylamine monooxygenase [Homo sapiens], encoded by FMO3 (P31513)
   enzyme: trimethylamine monooxygenase [Methylocella silvestris], encoded by tmm
2. H+ + trimethylamine N-oxide => dimethylamine + formaldehyde (EC 4.1.2.32; TRIMETHYLAMINE-OXIDE-ALDOLASE-RXN)
   enzyme: trimethylamine-oxide aldolase, gene not recorded
   enzyme: trimethylamine-oxide aldolase [Ruegeria pomeroyi], encoded by tdm (SPO1562)
3. dimethylamine + oxygen + NADPH + H+ => methylamine + formaldehyde + H2O + NADP+ (EC 1.14.13.238; RXN-12901)
   enzyme: dimethylamine monooxygenase [Methylocella silvestris], encoded by Msil_3609 (B8EJ02) + Msil_3608 (B8EJ01) + Msil_3607 (B8EJ00)
   enzyme: dimethylamine monooxygenase [Ruegeria pomeroyi], encoded by dmmC (Q5LT32) + dmmB (Q5LT33) + dmmA (Q5LT34)

Genes (9): FMO3, tmm, tdm, Msil_3609, Msil_3608, Msil_3607, dmmC, dmmB, dmmA
